MNXR176531: glucosyl-oleandomycin glucohydrolase

Reaction: oleandomycin + beta-D-glucose = glucosyl-oleandomycin + H2O
Mass and charge balanced.
Compounds:
- oleandomycin (MNXM1103066; chebi:57933), C35H62NO12, charge 1, SMILES CO[C@H]1C[C@H](O[C@H]2[C@H](C)[C@@H](O[C@@H]3O[C@H](C)C[C@H]([NH+](C)C)[C@H]3O)[C@@H](C)C[C@@]3(CO3)C(=O)[C@H](C)[C@@H](O)[C@@H](C)[C@@H](C)OC(=O)[C@@H]2C)O[C@@H](C)[C@@H]1O
- beta-D-glucose (MNXM1364060; chebi:15903), C6H12O6, charge 0, SMILES OC[C@H]1O[C@@H](O)[C@H](O)[C@@H](O)[C@@H]1O
- glucosyl-oleandomycin (MNXM8659; metacycM:CPD-13949), C41H72NO17, charge 1, SMILES CO[C@H]1C[C@H](O[C@H]2[C@H](C)[C@@H](O[C@@H]3O[C@H](C)C[C@H]([NH+](C)C)[C@H]3OC3O[C@H](CO)[C@@H](O)[C@H](O)[C@H]3O)[C@@H](C)C[C@@]3(CO3)C(=O)[C@H](C)[C@@H](O)[C@@H](C)[C@@H](C)OC(=O)[C@@H]2C)O[C@@H](C)[C@@H]1O
- H2O (WATER; mnx:WATER), H2O, charge 0, SMILES [H]O[H]
EC numbers: 3.2.1.-

The same reaction in each source database:
- ModelSEED rxn23250 (glucosyl-oleandomycin glucohydrolase; RXN-12920.c): H2O + glucosyl-oleandomycin = beta-D-Glucose + Romicil
- ModelSEED rxn23251 (glucosyl-oleandomycin glucohydrolase; RXN-12920.e): H2O + glucosyl-oleandomycin = beta-D-Glucose + Romicil
